TACR1-TACR2 complex
Homo sapiens, CORUM

Functions: G protein-coupled receptor signaling pathway; tachykinin receptor signaling pathway; calcium ion homeostasis; regulation of ERK1 and ERK2 cascade
Drugs: Through heterodimerization, NK2 downregulated substance P-stimulated NK1 signals, such as intracellular Ca2+ mobilization and ERK phosphorylation, by enhancing beta-arrestin recruitment, even at the ligand concentration that could not activate NK2 itself or in the presence of NK1 specific antagonist, aprepitant. NK2 might lead to beta-arrestin recruitment to the complex of NK1 and NK2 at a high concentration of SP, even in the presence of aprepitant, a NK1-specific antagonist. The authors speculated that dimerization between NK1 and NK2 might partly explain limited application of aprepitant in clinical trials, although the compound has been proved to possess antitumor activities through promoting apoptotic mechanisms (PMID: 37968728).
Cell line: HEK293 cells
Purification: coimmunoprecipitation
Reference: PMID 37968728

Subunits (2):
- TACR1 (tachykinin receptor 1): Substance-P receptor
- TACR2 (tachykinin receptor 2): Substance-K receptor
